MNXR205573: reaction in the MetaNetX namespace

Reaction: NADH (MNXM10) + diphosphate (MNXM11) + propanoyl-CoA (MNXM1364266) + 7'-Carboxy-gamma-tocotrienol (MNXM39014) + AMP (MNXM728294) + H2O2 (MNXM732620) = 9'-Carboxy-gamma-tocotrienol (MNXM39478) + ATP (MNXM3) + CoA (MNXM727276) + O2 (MNXM735438) + NAD(+) (MNXM8) + H2O (WATER)
Not balanced or not checked.
Compounds:
- NADH (MNXM10; chebi:57945), C21H27N7O14P2, charge -2, SMILES NC(=O)C1=CN([C@@H]2O[C@H](COP(=O)([O-])OP(=O)([O-])OC[C@H]3O[C@@H](N4C=NC5=C4N=CN=C5N)[C@H](O)[C@@H]3O)[C@@H](O)[C@H]2O)C=CC1
- diphosphate (MNXM11; chebi:33019), HO7P2, charge -3, SMILES [H]OP(=O)([O-])OP(=O)([O-])[O-]
- propanoyl-CoA (MNXM1364266; chebi:57392), C24H36N7O17P3S, charge -4, SMILES CCC(=O)SCCNC(=O)CCNC(=O)[C@H](O)C(C)(C)COP(=O)([O-])OP(=O)([O-])OC[C@H]1O[C@@H](N2C=NC3=C2N=CN=C3N)[C@H](O)[C@@H]1OP(=O)([O-])[O-]
- 7'-Carboxy-gamma-tocotrienol (MNXM39014; hmdb:HMDB0012851), C20H28O4, charge 0, SMILES CC1=C(C)C2=C(C=C1O)CC[C@@](C)(CC/C=C(\C)CCC(=O)O)O2
- AMP (MNXM728294; chebi:456215), C10H12N5O7P, charge -2, SMILES NC1=NC=NC2=C1N=CN2[C@@H]1O[C@H](COP(=O)([O-])[O-])[C@@H](O)[C@H]1O
- H2O2 (MNXM732620; chebi:16240), H2O2, charge 0, SMILES [H]OO[H]
- 9'-Carboxy-gamma-tocotrienol (MNXM39478; chebi:174955), C23H32O4, charge 0, SMILES CC1=C(C)C2=C(C=C1O)CC[C@@](C)(CC/C=C(\C)CC/C=C(\C)C(=O)O)O2
- ATP (MNXM3; chebi:30616), C10H12N5O13P3, charge -4, SMILES NC1=NC=NC2=C1N=CN2[C@@H]1O[C@H](COP(=O)([O-])OP(=O)([O-])OP(=O)([O-])[O-])[C@@H](O)[C@H]1O
- CoA (MNXM727276; chebi:57287), C21H32N7O16P3S, charge -4, SMILES CC(C)(COP(=O)([O-])OP(=O)([O-])OC[C@H]1O[C@@H](N2C=NC3=C2N=CN=C3N)[C@H](O)[C@@H]1OP(=O)([O-])[O-])[C@@H](O)C(=O)NCCC(=O)NCCS
- O2 (MNXM735438; chebi:15379), O2, charge 0, SMILES O=O
- NAD(+) (MNXM8; chebi:57540), C21H26N7O14P2, charge -1, SMILES NC(=O)C1=CC=C[N+]([C@@H]2O[C@H](COP(=O)([O-])OP(=O)([O-])OC[C@H]3O[C@@H](N4C=NC5=C4N=CN=C5N)[C@H](O)[C@@H]3O)[C@@H](O)[C@H]2O)=C1
- H2O (WATER; mnx:WATER), H2O, charge 0, SMILES [H]O[H]

The same reaction in each source database:
- VMH HMR_6450: Water + O2 + 3 h + Nicotinamide adenine dinucleotide + Coenzyme A + ATP + 9-Carboxy-gamma-tocotrienol => Nicotinamide adenine dinucleotide - reduced + Propanoyl-CoA + AMP + Diphosphate + Hydrogen peroxide + 7-Carboxy-gamma-tocotrienol
